dimemorfan
Rattus norvegicus, Comparative Toxicogenomics Database, MeSH C012621

Dimemorfan results in decreased expression of protein:
- Ccl2, Il1b (PMID 18173806)

Dimemorfan affects the expression of protein:
- Nos1, Nos2 (PMID 18173806)

Dimemorfan binds to protein:
- Sigmar1 (PMID 15723099)

Dimemorfan affects the activity of protein:
- Stat1 (PMID 18173806)

Interactions in context:
- dimemorfan inhibits the reaction [Kainic Acid results in increased expression of FOS mRNA] (PMID 15723099)
- dimemorfan inhibits the reaction [Kainic Acid results in increased expression of FOS protein] (PMID 15723099)
- N-(2-(3,4-Dichlorphenyl)ethyl)-N,N',N'-trimethyl-1,2-ethandiamin inhibits the reaction [dimemorfan inhibits the reaction [Kainic Acid results in increased expression of FOS mRNA]] (PMID 15723099)
- N-(2-(3,4-Dichlorphenyl)ethyl)-N,N',N'-trimethyl-1,2-ethandiamin inhibits the reaction [dimemorfan inhibits the reaction [Kainic Acid results in increased expression of FOS protein]] (PMID 15723099)
- SIGMAR1 protein affects the reaction [dimemorfan inhibits the reaction [Kainic Acid results in increased expression of FOS mRNA]] (PMID 15723099)
- SIGMAR1 protein affects the reaction [dimemorfan inhibits the reaction [Kainic Acid results in increased expression of FOS protein]] (PMID 15723099)
- dimemorfan inhibits the reaction [Kainic Acid results in increased expression of JUN mRNA] (PMID 15723099)
- dimemorfan inhibits the reaction [Kainic Acid results in increased expression of JUN protein] (PMID 15723099)
- N-(2-(3,4-Dichlorphenyl)ethyl)-N,N',N'-trimethyl-1,2-ethandiamin inhibits the reaction [dimemorfan inhibits the reaction [Kainic Acid results in increased expression of JUN mRNA]] (PMID 15723099)
- N-(2-(3,4-Dichlorphenyl)ethyl)-N,N',N'-trimethyl-1,2-ethandiamin inhibits the reaction [dimemorfan inhibits the reaction [Kainic Acid results in increased expression of JUN protein]] (PMID 15723099)
- SIGMAR1 protein affects the reaction [dimemorfan inhibits the reaction [Kainic Acid results in increased expression of JUN mRNA]] (PMID 15723099)
- SIGMAR1 protein affects the reaction [dimemorfan inhibits the reaction [Kainic Acid results in increased expression of JUN protein]] (PMID 15723099)
- dimemorfan binds to and results in increased activity of SIGMAR1 protein (PMID 18173806)

Effects on cell and tissue processes:
- dimemorfan affects apoptotic process, in Brain (PMID 18173806)
- dimemorfan promotes the reaction [Potassium Chloride results in increased positive regulation of acetylcholine secretion, neurotransmission], in Hippocampus (PMID 15081388)
- Haloperidol inhibits the reaction [dimemorfan promotes the reaction [Potassium Chloride results in increased positive regulation of acetylcholine secretion, neurotransmission]], in Hippocampus (PMID 15081388)
